Organism: Haemophilus influenzae (strain ATCC 51907 / DSM 11121 / KW20 / Rd)

Sub-pathway: XMP from IMP
Step 1 of 1: Inosine-5'-monophosphate dehydrogenase, gene guaB (HI_0221), UniProt P44334, EC 1.1.1.205
  IMP + NAD(+) + H2O = XMP + NADH + H(+) [RHEA:11708]
  Cofactors: K(+)
  Regulation: Mycophenolic acid (MPA) is a non-competitive inhibitor that prevents formation of the closed enzyme conformation by binding to the same site as the amobile flap. In contrast, mizoribine monophosphate (MZP) is a competitive inhibitor that induces the closed conformation. MPA is a potent inhibitor of mammalian IMPDHs but a poor inhibitor of the bacterial enzymes. MZP is a more potent inhibitor of bacterial IMPDH.
  Function: Catalyzes the conversion of inosine 5'-phosphate (IMP) to xanthosine 5'-phosphate (XMP), the first committed and rate-limiting step in the de novo synthesis of guanine nucleotides, and therefore plays an important role in the regulation of cell growth.
  Evidence for the pathway: by sequence model

Pathway: XMP biosynthesis via de novo pathway (purine metabolism) in Haemophilus influenzae (strain ATCC 51907 / DSM 11121 / KW20 / Rd).
